Type: synthetic organic

Targets:
- cyclin dependent kinase 1 [CDK1] (inhibitor, inhibition, non-selective; pIC50 7.2; human; PMID 18574471)
- cyclin dependent kinase 5 [CDK5] (inhibitor, inhibition, non-selective; pIC50 6.9; human; PMID 18574471)
- dual specificity tyrosine phosphorylation regulated kinase 1A [DYRK1A] (inhibitor, inhibition; pIC50 6.1; human; PMID 29985601)

Ligand: (S)-CR8